Organism: Homo sapiens

Ligands in cell-cell communication lists:
1. ADORA3 (Adenosine receptor A3): listed by CellChatDB v2, OmniPath ligrecextra; most lists have ligand and receptor the other way round; CD39 signalling; cell-cell contact

Receptor: ENTPD1
Protein name: Ectonucleoside triphosphate diphosphohydrolase 1